Tcp1 (MGI:MGI:98535)
Organism: Mus musculus
Type: Gene Ontology causal activity model

Annotated activities:
- Tcp1 acts causally upstream of or within binding of sperm to zona pellucida [direct assay: PMID 21880732]
Other statements:
- Tcp1 (located in Golgi apparatus (part of spermatid; part of germ cell of testis)) [direct assay: PMID 2655925]
- Tcp1 (located in acrosomal vesicle (part of germ cell of testis; part of spermatid)) [direct assay: PMID 2655925]
- Tcp1 (located in cell body (part of sperm)) [direct assay: PMID 21880732]
- Tcp1 (located in centrosome) [sequence orthology: GO_REF:0000008]
- Tcp1 (located in heterochromatin) [direct assay: PMID 12915127]
- Tcp1 (located in microtubule organizing center) [direct assay: PMID 12915127]
- Tcp1 (located in pericentriolar material) [direct assay: PMID 12915127]
- Tcp1 (part of chaperonin-containing T-complex) [direct assay: PMID 7953530]
- Tcp1 (part of zona pellucida receptor complex) [direct assay: PMID 21880732]